Reaction: indole-3-acetamide + H2O = (indol-3-yl)acetate + NH4(+)
Mass and charge balanced.
Compounds:
- indole-3-acetamide (MNXM2239; chebi:16031), C10H10N2O, charge 0, SMILES NC(=O)CC1=CNC2=CC=CC=C12
- H2O (WATER; mnx:WATER), H2O, charge 0, SMILES [H]O[H]
- (indol-3-yl)acetate (MNXM383; chebi:30854), C10H8NO2, charge -1, SMILES O=C([O-])CC1=CNC2=C1C=CC=C2
- NH4(+) (MNXM729302; chebi:28938), H4N, charge 1, SMILES [H][N+]([H])([H])[H]

The same reaction in each source database:
- BiGG: Ammonium + Indole 3 acetate C10H8NO2 = H2O H2O + Indole 3 acetamide C10H10N2O
- BiGG: H+ + Indole 3 acetate C10H8NO2 + Ammonia = H2O H2O + Indole 3 acetamide C10H10N2O
- KEGG: (Indol-3-yl)acetamide + H2O <=> Indole-3-acetate + Ammonia
- MetaCyc: (indol-3-yl)acetamide + H2O => (indol-3-yl)acetate + ammonium
- Rhea: indole-3-acetamide + H2O = (indol-3-yl)acetate + NH4(+)
- ModelSEED: H2O + Indole-3-acetamide = NH3 + Indoleacetate
- VMH: Water + (Indol-3-Yl)Acetamide => Ammonium + indole-3-acetate
- VMH: Water + Indole-3-acetamide => Ammonium + indole-3-acetate

Names: Amidase; indole-3-acetamide amidohydrolase; Indole-3-acetamide amidohydrolase; Probable amidase; R03096; amidase; indole acetamide hydrolase; AMID3; RXNN-404.d; RXNN-404.e
EC numbers: 3.5.1.-; 3.5.1.4 (amidase)
Source identifiers: BiGG AMID3, BiGG AMID3_1, KEGG R03096, MetaCyc RXNN-404, Rhea 34371, ModelSEED rxn02222, ModelSEED rxn30349, ModelSEED rxn38701, ModelSEED rxn38702, VMH HMR_9534, VMH INHINDH
MetaNetX MNXR154639
